MNXR165279: reaction in the MetaNetX namespace

Reaction: beta1-tomatine (MNXM119757) + H2O (WATER) = beta-D-glucose (MNXM1364060) + gamma-tomatine (MNXM521830)
Mass and charge balanced.
Compounds:
- beta1-tomatine (MNXM119757; metacycM:CPD-18639), C45H75NO17, charge 0, SMILES C[C@H]1CC[C@]2(NC1)O[C@H]1C[C@H]3[C@@H]4CC[C@H]5C[C@@H](O[C@@H]6O[C@H](CO)[C@H](O[C@@H]7O[C@H](CO)[C@@H](O)[C@H](O)[C@H]7O[C@@H]7O[C@H](CO)[C@@H](O)[C@H](O)[C@H]7O)[C@H](O)[C@H]6O)CC[C@]5(C)[C@H]4CC[C@]3(C)[C@H]1[C@@H]2C
- H2O (WATER; mnx:WATER), H2O, charge 0, SMILES [H]O[H]
- beta-D-glucose (MNXM1364060; chebi:15903), C6H12O6, charge 0, SMILES OC[C@H]1O[C@@H](O)[C@H](O)[C@@H](O)[C@@H]1O
- gamma-tomatine (MNXM521830; metacycM:CPD-18640), C39H65NO12, charge 0, SMILES C[C@H]1CC[C@]2(NC1)O[C@H]1C[C@H]3[C@@H]4CC[C@H]5C[C@@H](O[C@@H]6O[C@H](CO)[C@H](O[C@@H]7O[C@H](CO)[C@@H](O)[C@H](O)[C@H]7O)[C@H](O)[C@H]6O)CC[C@]5(C)[C@H]4CC[C@]3(C)[C@H]1[C@@H]2C
EC numbers: 3.2.1

The same reaction in each source database:
- MetaCyc RXN18C3-17: beta1-tomatine + H2O => gamma-tomatine + beta-D-glucopyranose
